MNXR149354: nucleoside oxidase

Reaction: 2 9-riburonosylhypoxanthine + 2 H2O = 2 5'-dehydroinosine + O2
Not balanced or not checked.
Compounds:
- 9-riburonosylhypoxanthine (MNXM2343; chebi:58218), C10H9N4O6, charge -1, SMILES O=C1NC=NC2=C1N=CN2[C@@H]1O[C@H](C(=O)[O-])[C@@H](O)[C@H]1O
- H2O (WATER; mnx:WATER), H2O, charge 0, SMILES [H]O[H]
- 5'-dehydroinosine (MNXM2491; chebi:27427), C10H10N4O5, charge 0, SMILES O=C[C@H]1O[C@@H](N2C=NC3=C2N=CN=C3O)[C@H](O)[C@@H]1O
- O2 (MNXM735438; chebi:15379), O2, charge 0, SMILES O=O
EC numbers: 1.1.3.28 (nucleoside oxidase)

The same reaction in each source database:
- ModelSEED rxn04055: O2 + 4 H+ + 2 5'-Oxoinosine = 2 H2O + 2 9-Riburonosylhypoxanthine
